ModelSEED model template for Gram-negative bacteria, version 7. Each reaction is followed by the functional roles that bring it into a model.

H2O + NADP + 2,5-Dioxopentanoate => NADPH + 2-Oxoglutarate + 2 H+ (rxn00196; conditional)
  requires: 2-ketoglutaric semialdehyde dehydrogenase (EC 1.2.1.26) OR Ketoglutarate semialdehyde dehydrogenase (EC 1.2.1.26) OR 2,5-dioxovalerate dehydrogenase (EC 1.2.1.26)
H2O + 2 NAD + UDP-glucose <=> 2 NADH + 3 H+ + UDPglucuronate (rxn00211; conditional)
  requires: UDP-glucose dehydrogenase (EC 1.1.1.22) OR UDP-glucose dehydrogenase in teichuronic acid synthesis TuaD (EC 1.1.1.22) OR UDP-glucose 6-dehydrogenase (EC 1.1.1.22) OR UDP-glucose dehydrogenase in hyaluronic acid synthesis (EC 1.1.1.22)
UTP + 1-Phospho-alpha-D-glucuronate => PPi + UDPglucuronate (rxn01005; conditional)
UTP + Glucose-1-phosphate => PPi + UDP-glucose (rxn00213; conditional)
  requires: UTP--glucose-1-phosphate uridylyltransferase (EC 2.7.7.9)
NADP + Xylitol <=> NADPH + H+ + Xylose (rxn01043; conditional)
NAD + Xylose <=> NADH + H+ + D-Xylonolactone (rxn01041; conditional)
  requires: D-xylose 1-dehydrogenase (EC 1.1.1.175)
H2O + D-Xylonolactone => H+ + D-Xylonate (rxn01751; conditional)
  requires: Xylonolactonase (EC 3.1.1.68)
D-Xylonate => H2O + 2-Dehydro-3-deoxy-D-xylonate (rxn01753; conditional)
  requires: Xylonate dehydratase (EC 4.2.1.82)
2-Dehydro-3-deoxy-D-xylonate <=> Pyruvate + Glycolaldehyde (rxn01306; conditional)
L-Xylulose 1-phosphate <=> Glycerone-phosphate + Glycolaldehyde (rxn01308; conditional)
NADP + Gulonate <=> NADPH + H+ + Glucuronate (rxn01079; conditional)
ATP + Glucuronate => ADP + H+ + 1-Phospho-alpha-D-glucuronate (rxn01076; conditional)
NAD + Ribitol 5-phosphate <=> NADH + 2 H+ + D-Ribulose5-phosphate (rxn01112; conditional)
D-Ribulose5-phosphate <=> D-Xylulose5-phosphate (rxn01116; conditional)
  requires: Ribulose-phosphate 3-epimerase (EC 5.1.3.1)
ATP + D-Lyxulose => ADP + H+ + D-Xylulose5-phosphate (rxn01199; conditional)
  requires: Xylulose kinase (EC 2.7.1.17)
L-ribulose-5-phosphate <=> D-Xylulose5-phosphate (rxn04082; conditional)
  requires: L-ribulose-5-phosphate 4-epimerase (EC 5.1.3.4)
NADP + Ribitol 5-phosphate <=> NADPH + 2 H+ + D-Ribulose5-phosphate (rxn01113; conditional)
ATP + D-Ribulose => ADP + H+ + D-Ribulose5-phosphate (rxn01114; conditional)
  requires: Ribulokinase (EC 2.7.1.16) OR D-ribulokinase (EC 2.7.1.47)
D-Altronate => H2O + 2-keto-3-deoxygluconate (rxn01122; conditional)
  requires: altronate dehydratase (EC 4.2.1.7)
NAD + 2-keto-3-deoxygluconate <=> NADH + H+ + 2,5-Diketo-3-deoxy-D-gluconate (rxn01124; conditional)
  requires: 2-dehydro-3-deoxy-D-gluconate 5-dehydrogenase (EC 1.1.1.127)
5-Dehydro-4-deoxy-D-glucuronate <=> 2,5-Diketo-3-deoxy-D-gluconate (rxn03043; conditional)
  requires: 4-deoxy-L-threo-5-hexosulose-uronate ketol-isomerase (EC 5.3.1.17)
NAD + L-Lyxitol <=> NADH + H+ + L-Arabinose (rxn01290; conditional)
L-Arabinose <=> L-Ribulose (rxn01292; conditional)
  requires: L-arabinose isomerase (EC 5.3.1.4)
ATP + L-Ribulose => ADP + H+ + L-ribulose-5-phosphate (rxn01763; conditional)
  requires: Ribulokinase (EC 2.7.1.16)
L-ribulose-5-phosphate <=> L-Xylulose 5-phosphate (rxn02321; conditional)
  requires: L-ribulose-5-phosphate 3-epimerase UlaE (EC 5.1.3.22) (L-ascorbate utilization protein E) OR L-ribulose-5-phosphate 3-epimerase UlaE (EC 5.1.3.22) OR L-xylulose 5-phosphate 3-epimerase (EC 5.1.3.-) OR L-xylulose 5-phosphate 3-epimerase (EC 5.1.3.-) homolog
ATP + L-Lyxulose => ADP + H+ + L-Xylulose 5-phosphate (rxn01389; conditional)
  requires: L-xylulose/3-keto-L-gulonate kinase (EC 2.7.1.-)
NADP + L-Lyxitol <=> NADPH + H+ + L-Arabinose (rxn01291; conditional)
  requires: oxidoreductase of aldo/keto reductase family, subgroup 1
2 Cytochrome c3+ + Ribitol <=> 2 H+ + 2 Cytochrome c2+ + D-Ribulose (rxn01382; conditional)
NAD + Ribitol <=> NADH + H+ + D-Ribulose (rxn01383; conditional)
  requires: Ribitol 2-dehydrogenase (EC 1.1.1.56)
NAD + D-Lyxitol <=> NADH + H+ + D-Ribulose (rxn04932; conditional)
NADP + D-Lyxitol <=> NADPH + H+ + D-Ribulose (rxn04942; conditional)
NAD + Xylitol <=> NADH + H+ + D-Lyxulose (rxn01385; conditional)
  requires: Xylitol dehydrogenase (EC 1.1.1.9)
D-Lyxulose <=> D-Lyxose (rxn01386; conditional)
NAD + L-Lyxitol <=> NADH + H+ + L-Lyxulose (rxn01391; conditional)
ATP + L-Lyxulose => ADP + H+ + L-Xylulose 1-phosphate (rxn01390; conditional)
  requires: Rhamnulokinase (EC 2.7.1.5)
NADP + Xylitol <=> NADPH + H+ + L-Lyxulose (rxn01392; conditional)
L-Lyxulose <=> L-Lyxose (rxn01394; conditional)
  requires: L-rhamnose isomerase (EC 5.3.1.14) AND Predicted L-rhamnose isomerase RhaI (EC 5.3.1.14) AND Alternative L-rhamnose isomerase (EC 5.3.1.14)
NAD + L-Lyxitol <=> NADH + H+ + L-Ribulose (rxn01764; conditional)
NAD + D-Mannonate <=> NADH + H+ + D-Fructuronate (rxn01775; conditional)
  requires: D-mannonate oxidoreductase (EC 1.1.1.57)
Glucuronate <=> D-Fructuronate (rxn01080; conditional)
  requires: Uronate isomerase (EC 5.3.1.12)
NAD + D-Altronate <=> NADH + H+ + D-Tagaturonate (rxn01857; conditional)
  requires: Altronate oxidoreductase (EC 1.1.1.58) OR tagaturonate reductase (EC 1.1.1.58)
galacturonate <=> D-Tagaturonate (rxn15293; conditional)
  requires: Uronate isomerase (EC 5.3.1.12)
D-Galacturonate <=> D-Tagaturonate (rxn01457; conditional)
  requires: Uronate isomerase (EC 5.3.1.12)
NAD + Gulonate <=> NADH + H+ + 3-Dehydro-L-gulonate (rxn01913; conditional)
H+ + 3-Dehydro-L-gulonate => CO2 + L-Lyxulose (rxn01393; conditional)
NAD + Xylitol <=> NADH + H+ + L-Lyxulose (rxn04064; conditional)
CTP + Ribitol 5-phosphate => PPi + H+ + CDP-ribitol (rxn02089; conditional)
4-(4-Deoxy-alpha-D-gluc-4-enuronosyl)-D-galacturonate <=> 2 5-Dehydro-4-deoxy-D-glucuronate (rxn03042; conditional)
NAD + D-Lyxitol <=> NADH + H+ + D-Lyxulose (rxn03883; conditional)
  requires: D-arabinitol 4-dehydrogenase (EC 1.1.1.11)
NADP + D-Lyxitol <=> NADPH + H+ + D-Lyxulose (rxn04941; conditional)
Xylose <=> D-Lyxulose (rxn01044; conditional)
  requires: Xylose isomerase (EC 5.3.1.5)
D-Mannonate => H2O + 2-keto-3-deoxygluconate (rxn03885; conditional)
  requires: Mannonate dehydratase (EC 4.2.1.8)
H2O + Digalacturonate <=> 2 D-Galacturonate (rxn05122; conditional)
NADP + L-Galactonate <=> NADPH + H+ + D-Galacturonate (rxn07491; gapfilling)
NADPH + H+ + L-Glycerose <=> NADP + Glycerol (rxn09954; gapfilling)
NADP + Xylose <=> NADPH + H+ + D-Xylonolactone (rxn01042; conditional)
NAD + 3-Dehydro-L-gulonate <=> NADH + H+ + 2,3-Dioxo-L-gulonate (rxn01911; conditional)
  requires: 3-dehydro-L-gulonate 2-dehydrogenase (EC 1.1.1.130)
H2O + 2,3-Dioxo-L-gulonate => CO2 + L-Xylonate (rxn03111; conditional)
NADP + 3-Dehydro-L-gulonate <=> NADPH + H+ + 2,3-Dioxo-L-gulonate (rxn01912; conditional)
  requires: 3-dehydro-L-gulonate 2-dehydrogenase (EC 1.1.1.130)
H2O + 2,3-Dioxo-L-gulonate => CO2 + L-Lyxonate (rxn03274; conditional)
H+ + 3-keto-L-gulonate-6-phosphate => CO2 + L-Xylulose 5-phosphate (rxn04928; conditional)
  requires: 3-keto-L-gulonate-6-phosphate decarboxylase UlaD (EC 4.1.1.85) (L-ascorbate utilization protein D) OR 3-keto-L-gulonate 6-phosphate decarboxylase homolog OR 3-keto-L-gulonate 6-phosphate decarboxylase OR 3-keto-L-gulonate-6-phosphate decarboxylase UlaD (EC 4.1.1.85)
ATP + 3-Dehydro-L-gulonate => ADP + H+ + 3-keto-L-gulonate-6-phosphate (rxn04930; conditional)
  requires: L-xylulose/3-keto-L-gulonate kinase (EC 2.7.1.-)

The pathway above is Pentose and glucuronate interconversions.